MNXR156944: Exchange reaction of nitropyridine metabolite of nifedipine in portal vein

Reaction: Nitropyridine metabolite of nifedipine (MNXM1093429) [side 1] = Nitropyridine metabolite of nifedipine (MNXM1093429) [side 2]
Mass and charge balanced. Transport between compartments.

The same reaction in each source database:
- BiGG EX_nfdnpy_e (Exchange reaction of nitropyridine metabolite of nifedipine in portal vein): Nitropyridine metabolite of nifedipine [model boundary] = Nitropyridine metabolite of nifedipine [extracellular]
- BiGG NFDNPYitr: Nitropyridine metabolite of nifedipine [endoplasmic reticulum] = Nitropyridine metabolite of nifedipine [cytosol]
- BiGG NFDNPYtep (Exit of nitropyridine metabolite of nifedipine into portal vein): Nitropyridine metabolite of nifedipine [extracellular] = Nitropyridine metabolite of nifedipine [cytosol]
